MNXR153265: coprogen(Fe(III)) reductase

Reaction: 2 desferricoprogen (MNXM1107862) + 2 Fe(2+) (MNXM1370983) + riboflavin (MNXM270) = 3 H(+) (MNXM1) + 2 coprogen (MNXM726881) + 4a,5-dihydroriboflavin (MNXM727501)
Mass and charge balanced.
Compounds:
- desferricoprogen (MNXM1107862; chebi:83125), C35H56N6O13, charge 0, SMILES CC(=O)N[C@@H](CCCN(O)C(=O)/C=C(\C)CCO)C(=O)OCC/C(C)=C/C(=O)N(O)CCC[C@@H]1NC(=O)[C@H](CCCN(O)C(=O)/C=C(\C)CCO)NC1=O
- Fe(2+) (MNXM1370983; chebi:29033), Fe, charge 2, SMILES [Fe+2]
- riboflavin (MNXM270; chebi:57986), C17H19N4O6, charge -1, SMILES CC1=C(C)C=C2C(=C1)N=C1C(=O)[N-]C(=O)N=C1N2C[C@H](O)[C@H](O)[C@H](O)CO
- H(+) (MNXM1; mnx:PROTON), H, charge 1, SMILES [H+]
- coprogen (MNXM726881; seedM:cpd15437), C35H53FeN6O13, charge 0, SMILES CC(=O)N[C@@H](CCCN([O-])C(=O)/C=C(\C)CCO)C(=O)OCC/C(C)=C/C(=O)N([O-])CCC[C@@H]1NC(=O)[C@H](CCCN([O-])C(=O)/C=C(\C)CCO)NC1=O.[Fe+3]
- 4a,5-dihydroriboflavin (MNXM727501; chebi:8798), C17H22N4O6, charge 0, SMILES CC1=C(C)C=C2C(=C1)NC1C(=O)NC(=O)N=C1N2C[C@H](O)[C@H](O)[C@H](O)CO

The same reaction in each source database:
- ModelSEED rxn08249 (coprogen(Fe(III)) reductase; CPGNR3): Reduced riboflavin + 2 coprogen = 3 H+ + Riboflavin + 2 Fe+2 + 2 coprogen unloaded (no Fe(III))
